A KEGG ortholog group

Name of this ortholog: transmembrane protein 114
KEGG ortholog K28843
Symbol: TMEM114

Genes in model organisms
Homo sapiens (human): TMEM114
Rattus norvegicus (rat): Tmem114
